traumatin and (Z)-3-hexen-1-yl acetate biosynthesis

Source: MetaCyc pathway diagram

Processes:
1. α-linolenate + O2 => 13(S)-HPOTE
   catalysed by: lipoxygenase; LOX2 [chloroplast]
2. 13(S)-HPOTE => (Z)-3-hexanal + (9Z)-12-oxo-dodec-9-enoate
   catalysed by: HPL1
3. (Z)-3-hexanal => (E)-2-hexenal
4. (E)-2-hexenal + NADPH + H+ => (E)-2-hexenol + NADP+
   catalysed by: aldehyde reductase (chloroplastic) [chloroplast]; aldehyde reductase (chloroplastic); aldehyde reductase; aldo-keto reductase family 4 member C9 [chloroplast]; aldehyde reductase (cytosolic)
5. NADH + H+ + (Z)-3-hexanal => NAD+ + (3Z)-hex-3-en-1-ol
6. (3Z)-hex-3-en-1-ol + acetyl-CoA => (3Z)-hex-3-en-1-yl acetate + coenzyme A
   catalysed by: acetyl CoA:(Z)-3-hexen-1-ol acetyltransferase
7. linoleate + O2 => (13S)-HPODE
   catalysed by: linoleate 13S-lipoxygenase; lipoxygenase
8. (13S)-HPODE => (9Z)-12-oxo-dodec-9-enoate + 1-hexanal
   catalysed by: HPL1
9. (9Z)-12-oxo-dodec-9-enoate => traumatin

Identifier: PWY-5410
